PDE9A (phosphodiesterase 9A)
Signalling relations curated in SPIKE. Organism: Homo sapiens.

Interacts with: PHYHIPL (IP) [PMID 16189514]; TRIM32 (IP) [PMID 16189514, 16713569]; PDE9A (Y2H) [PMID 16189514]; PDE9A (Y2H) [PMID 16189514]